Category: T cell receptor gamma locus at 7p14
Organism: Homo sapiens
Source: HGNC, mainclass

Members (12):
1. TRGC1, TRGC2, TRGJ1, TRGV1, TRGV10, TRGV11, TRGV2, TRGV3, TRGV4, TRGV5, TRGV8, TRGV9